One subsystem of yeast-GEM, a genome-scale metabolic model of Saccharomyces cerevisiae S288C, version 9.1.1: 15 reactions and 73 genes.

1. ATP synthase, EC 3.6.3.14
   ADP [mitochondrion] + 3 H+ [cytoplasm] + phosphate [mitochondrion] <-> ATP [mitochondrion] + 2 H+ [mitochondrion] + H2O [mitochondrion]
   Genes: ATP8 [Q0080] and ATP6 [Q0085] and OLI1 [Q0130] and ATP1 [YBL099W] and ATP3 [YBR039W] and ATP16 [YDL004W] and ATP5 [YDR298C] and ATP17 [YDR377W] and ATP2 [YJR121W] and ATP7 [YKL016C] and ATP14 [YLR295C] and ATP18 [YML081C-A] and ATP4 [YPL078C] and ATP15 [YPL271W] and TIM11 [YDR322C-A] and ATP20 [YPR020W] and ATP19 [YOL077W-A]
   Evidence: PMID 6223276, 10576729

2. inorganic diphosphatase, EC 3.6.1.1
   diphosphate + H2O -> H+ + 2 phosphate  (cytoplasm)
   Genes: IPP1 [YBR011C]
   Evidence: PMID 8224193

3. inorganic diphosphatase, EC 3.6.1.1
   diphosphate + H2O -> H+ + 2 phosphate  (mitochondrion)
   Genes: PPA2 [YMR267W]
   Evidence: PMID 1648084

4. NADH dehydrogenase, cytosolic/mitochondrial, EC 1.6.5.9
   H+ [cytoplasm] + NADH [cytoplasm] + ubiquinone-6 [mitochondrion] -> NAD [cytoplasm] + ubiquinol-6 [mitochondrion]
   Genes: NDE2 [YDL085W] or NDE1 [YMR145C]
   Evidence: PMID 9733747

5. NADH:ubiquinone oxidoreductase, EC 1.6.5.9
   H+ + NADH + ubiquinone-6 -> NAD + ubiquinol-6  (mitochondrion)
   Genes: NDI1 [YML120C]

6. V-ATPase, Golgi, EC 3.1.-.-, 3.6.3.14
   ATP [cytoplasm] + H+ [cytoplasm] + H2O [cytoplasm] -> ADP [cytoplasm] + 2 H+ [Golgi] + phosphate [cytoplasm]
   Genes: (YPR170W-B and VMA2 [YBR127C] and VMA1 [YDL185W] and VMA4 [YOR332W] and VMA16 [YHR026W] and VMA3 [YEL027W] and VMA5 [YKL080W] and VMA6 [YLR447C] and VMA8 [YEL051W] and VMA11 [YPL234C] and STV1 [YMR054W] and VMA7 [YGR020C] and VMA13 [YPR036W] and VMA10 [YHR039C-A] and VOA1 [YGR106C] and VMA9 [YCL005W-A]) or (VMA2 [YBR127C] and VMA1 [YDL185W] and VMA4 [YOR332W] and VMA16 [YHR026W] and VMA3 [YEL027W] and VMA5 [YKL080W] and VMA6 [YLR447C] and VMA8 [YEL051W] and VMA11 [YPL234C] and STV1 [YMR054W] and VMA7 [YGR020C] and VMA13 [YPR036W] and VMA10 [YHR039C-A] and VOA1 [YGR106C] and VMA9 [YCL005W-A])
   Evidence: PMID 11278748, 11836511

7. V-ATPase, vacuole, EC 3.1.-.-, 3.6.3.14
   ATP [cytoplasm] + H+ [cytoplasm] + H2O [cytoplasm] -> ADP [cytoplasm] + 2 H+ [vacuole] + phosphate [cytoplasm]
   Genes: (VMA2 [YBR127C] and VMA1 [YDL185W] and VMA3 [YEL027W] and VMA8 [YEL051W] and VMA7 [YGR020C] and VMA16 [YHR026W] and VMA10 [YHR039C-A] and VMA5 [YKL080W] and VMA6 [YLR447C] and VPH1 [YOR270C] and VMA4 [YOR332W] and VMA11 [YPL234C] and VMA13 [YPR036W] and YPR170W-B and VOA1 [YGR106C] and VMA9 [YCL005W-A]) or (VMA2 [YBR127C] and VMA1 [YDL185W] and VMA3 [YEL027W] and VMA8 [YEL051W] and VMA7 [YGR020C] and VMA16 [YHR026W] and VMA10 [YHR039C-A] and VMA5 [YKL080W] and VMA6 [YLR447C] and VPH1 [YOR270C] and VMA4 [YOR332W] and VMA11 [YPL234C] and VMA13 [YPR036W] and VOA1 [YGR106C] and VMA9 [YCL005W-A])
   Evidence: PMID 11278748, 11836511

8. polyphosphate polymerase, c, EC 2.7.4.1
   2 ATP [cytoplasm] + H2O [cytoplasm] -> 2 ADP [cytoplasm] + H+ [cytoplasm] + polyphosphate [vacuole]
   Genes: VTC4 [YJL012C]
   Note: Volatile esters and polyphosphate curation (PR #337)

9. polyphosphate phosphohydrolase, v, EC 3.6.1.10, 3.6.1.11
   H2O + polyphosphate -> H+ + 2 phosphate  (vacuole)
   Genes: PPX1 [YHR201C] or PPN1 [YDR452W]
   Note: Volatile esters and polyphosphate curation (PR #337)

10. polyphosphate phosphohydrolase, m, EC 3.6.1.10, 3.6.1.11
   H2O + polyphosphate -> H+ + 2 phosphate  (mitochondrion)
   Genes: PPX1 [YHR201C] or PPN1 [YDR452W]
   Note: Volatile esters and polyphosphate curation (PR #337)

11. polyphosphate phosphohydrolase, n, EC 3.6.1.10, 3.6.1.11
   H2O + polyphosphate -> H+ + 2 phosphate  (nucleus)
   Genes: PPX1 [YHR201C] or PPN1 [YDR452W]
   Note: Volatile esters and polyphosphate curation (PR #337)

12. ferrocytochrome-c:hydrogen-peroxide oxidoreductase, EC 1.11.1.5
   2 ferrocytochrome c + hydrogen peroxide -> 2 ferricytochrome c + 2 H2O  (mitochondrion)
   Genes: (CYC7 [YEL039C] and CCP1 [YKR066C]) or (CYC1 [YJR048W] and CCP1 [YKR066C])
   Note: MetaNetX ID curated (PR #220)

13. ubiquinol:ferricytochrome c reductase, EC 1.10.2.2
   2 ferricytochrome c [mitochondrion] + 1.266 H+ [mitochondrion] + ubiquinol-6 [mitochondrion] -> 2 ferrocytochrome c [mitochondrion] + 2.532 H+ [cytoplasm] + ubiquinone-6 [mitochondrion]
   Genes: (COB [Q0105] and COR1 [YBL045C] and QCR7 [YDR529C] and RIP1 [YEL024W] and CYC7 [YEL039C] and QCR6 [YFR033C] and QCR9 [YGR183C] and QCR10 [YHR001W-A] and QCR8 [YJL166W] and CYT1 [YOR065W] and QCR2 [YPR191W]) or (COB [Q0105] and COR1 [YBL045C] and QCR7 [YDR529C] and RIP1 [YEL024W] and QCR6 [YFR033C] and QCR9 [YGR183C] and QCR10 [YHR001W-A] and QCR8 [YJL166W] and CYC1 [YJR048W] and CYT1 [YOR065W] and QCR2 [YPR191W])

14. ferrocytochrome-c:oxygen oxidoreductase, EC 1.9.3.1
   ferrocytochrome c [mitochondrion] + 1.266 H+ [mitochondrion] + 0.25 oxygen [mitochondrion] -> ferricytochrome c [mitochondrion] + 0.633 H+ [cytoplasm] + 0.5 H2O [mitochondrion]
   Genes: (COX1 [Q0045] and COX2 [Q0250] and COX3 [Q0275] and COX9 [YDL067C] and CYC7 [YEL039C] and COX4 [YGL187C] and COX13 [YGL191W] and COX6 [YHR051W] and COX5B [YIL111W] and COX12 [YLR038C] and COX8 [YLR395C] and COX7 [YMR256C]) or (COX1 [Q0045] and COX2 [Q0250] and COX3 [Q0275] and COX9 [YDL067C] and CYC7 [YEL039C] and COX4 [YGL187C] and COX13 [YGL191W] and COX6 [YHR051W] and COX12 [YLR038C] and COX8 [YLR395C] and COX7 [YMR256C] and COX5A [YNL052W]) or (COX1 [Q0045] and COX2 [Q0250] and COX3 [Q0275] and COX9 [YDL067C] and COX4 [YGL187C] and COX13 [YGL191W] and COX6 [YHR051W] and COX5B [YIL111W] and CYC1 [YJR048W] and COX12 [YLR038C] and COX8 [YLR395C] and COX7 [YMR256C]) or (COX1 [Q0045] and COX2 [Q0250] and COX3 [Q0275] and COX9 [YDL067C] and COX4 [YGL187C] and COX13 [YGL191W] and COX6 [YHR051W] and CYC1 [YJR048W] and COX12 [YLR038C] and COX8 [YLR395C] and COX7 [YMR256C] and COX5A [YNL052W]) or (COX1 [Q0045] and COX2 [Q0250] and COX3 [Q0275] and COX9 [YDL067C] and COX23 [YHR116W] and COX20 [YDR231C] and COX18 [YGR062C] and COX16 [YJL003W] and COX11 [YPL132W] and COX19 [YLL018C-A])
   Evidence: PMID 21964735
   Note: MetaNetX ID curated (PR #220)

15. thiosulfate:ferricytochrome-c oxidoreductase, EC 1.8.2.2
   2 ferricytochrome c [mitochondrion] + 2 thiosulfate [cytoplasm] <-> 2 ferrocytochrome c [mitochondrion] + tetrathionate [cytoplasm]
   Note: added after the Biolog update (PR #149); R00029;tetrathionate_S Source | MetaNetX ID curated (PR #220) | KEGG ID curated (PR #220) | model.S(2597,3743) curated (PR #222) | model.S(2598,3743) curated (PR #222)

Subsystem: Oxidative phosphorylation